Magnesium reabsorption in the thick ascending limb of the loop of Henle
The Clinical Spectrum of Acquired Hypomagnesemia: From Etiology to Therapeutic Approaches. Matteo Floris, et al. Biomedicines. 2025 Aug;13(8). PMC12383300, F2

Mechanism of magnesium reabsorption in the thick ascending limb of the loop of Henle. In the TAL, the apical NKCC2 and the renal outer medullary potassium channel (ROMK) facilitate the reabsorption of cations, primarily Ca2+ and magnesium (Mg2+), through a paracellular pathway mediated by tight junction proteins (claudins 10, 14, 16, 19). Activation of the calcium-sensing receptor by high calcium levels leads to the inhibition of NKCC2 via its effects on ROMK and also suppresses passive paracellular calcium absorption through the modulation of claudins. Abbreviations: TAL: thick ascending limb of the loop of Henle; NKCC2: sodium-potassium-chloride (Na+-K+-2Cl−) cotransporter; ROMK: renal outer medullary potassium channel; Ca2+: calcium; Mg2+: magnesium; Na+: sodium; K+: potassium, Cl−: chloride; ClC-Kb: chloride channel Kb
